Relations of Homo sapiens CCDC127 in Comparative Toxicogenomics Database, through Pathway Commons
This database curates links between chemicals and genes. Its gene-to-gene pairs are inferred by rule, often only because both genes are linked to the same chemical, so the cited papers may not show a direct effect.

CCDC127 has its expression controlled by INS [PMID 28628672]; PPARA [PMID 19710929].
CCDC127 has its state changed by AQP7 [PMID 11972053, 32406909]; AQP9 [PMID 11972053, 19341753, 32406909]; AS3MT [PMID 28537708, 32406909]; CTSL [PMID 23968587, 32406909]; GSTO1 [PMID 16930657, 32406909]; PNP [PMID 12928150, 19248796, 32406909]; SLCO1B1 [PMID 16479312, 32406909].
CCDC127 is affected by 3-isobutyl-1-methyl-7H-xanthine [PMID 28628672]; Resveratrol [PMID 23557933]; acrylamide [PMID 32763439]; all-trans-retinoic acid [PMID 33167477]; aristolochic acid A [PMID 33212167]; arsenite(3-) [PMID 32406909]; benzo[a]pyrene [PMID 27901495]; bisphenol A [PMID 28628672]; bisphenol F [PMID 28628672]; copper(II) sulfate [PMID 19549813]; dexamethasone [PMID 28628672]; doxorubicin [PMID 29803840]; hydroquinone [PMID 31256213]; indometacin [PMID 28628672]; pirinixic acid [PMID 19710929]; potassium dichromate [PMID 23718831]; sunitinib [PMID 31533062]; urethane [PMID 28818685]; valproic acid [PMID 17292431, 23179753, 25979313].
CCDC127 is in a complex with G3BP1.